Nadolol
Rattus norvegicus, Comparative Toxicogenomics Database, MeSH D009248

Effects on cell and tissue processes:
- Nadolol promotes the reaction [Norepinephrine results in increased vasoconstriction], in Mesenteric Arteries (PMID 8872063)
